3-Demethylubiquinone-9
KEGG compound C03226

## Properties
  Formula: C53H80O4
  Exact mass: 780.6057
  Mol weight: 781.1999

## Classification
  Lipids > PR  Prenol lipids > PR02 Quinones and hydroquinones > PR0201 Ubiquinones

## Cross-references
  PubChem: 6098
  ChEBI: 18238
  LIPIDMAPS: LMPR02010036
  3DMET: B01640
  NIKKAJI: J2.741.392G
